A KEGG ortholog group

Reactions catalysed
- Ammonia + 3 NAD+ + 2 H2O <=> Nitrite + 3 NADH + 3 H+ (R00787)

Pathways
- Nitrogen metabolism (map00910)
- Metabolic pathways (map01100)
- Microbial metabolism in diverse environments (map01120)
- Nitrogen cycle (map01310)

Modules
- Dissimilatory nitrate reduction, nitrate => ammonia (M00530)

Functional classification
- Enzymes > 1. Oxidoreductases > 1.7  Acting on other nitrogenous compounds as donors > 1.7.1  With NAD+ or NADP+ as acceptor > 1.7.1.15  nitrite reductase (NADH)

The ortholog described above: nitrite reductase (NADH) large subunit
KEGG ortholog K00362
Symbol: nirB
EC: 1.7.1.15

Genes in model organisms
- Escherichia coli K-12 MG1655: nirB
- Mycobacterium tuberculosis H37Rv: nirB
- Pseudomonas aeruginosa PAO1: nirB

Cross-references
- COG: COG1251

References
- Harborne NR et al. Transcriptional control, translation and function of the products of the five open reading frames of the Escherichia coli nir operon. Mol Microbiol 6:2805-13 (1992) PMID:1435259
